A drug

## Properties
  Formula: C15H14NO3. 2H2O. Na
  Exact mass: 315.1083
  Mol weight: 315.30

## Efficacy
  Anti-inflammatory, COX inhibitor

## Targets
  PTGS1 (COX1)
  PTGS2 (COX2)

## Pathways of the targets
  Arachidonic acid metabolism (hsa00590)

## Class
  Anti-inflammatory
  DG01504  Nonsteroidal anti-inflammatory drug (NSAID)
  DG01906  Anti-inflammatory drug, acetic acid derivatives

This drug is Tolmetin sodium (JAN/USP).
KEGG drug D00158
Also called: Tolmetin sodium dihydrate; Tolectin (TN)

## Classification
  Anatomical Therapeutic Chemical (ATC) classification > M MUSCULO-SKELETAL SYSTEM > M01 ANTIINFLAMMATORY AND ANTIRHEUMATIC PRODUCTS > M01A ANTIINFLAMMATORY AND ANTIRHEUMATIC PRODUCTS, NON-STEROIDS > M01AB Acetic acid derivatives and related substances > M01AB03 Tolmetin
  Anatomical Therapeutic Chemical (ATC) classification > M MUSCULO-SKELETAL SYSTEM > M02 TOPICAL PRODUCTS FOR JOINT AND MUSCULAR PAIN > M02A TOPICAL PRODUCTS FOR JOINT AND MUSCULAR PAIN > M02AA Antiinflammatory preparations, non-steroids for topical use > M02AA21 Tolmetin
  USP drug classification > Analgesics > Nonsteroidal Anti-inflammatory Drugs > Tolmetin
  Drug groups > Anti-inflammatory > DG01504  Nonsteroidal anti-inflammatory drug (NSAID) > DG01906  Anti-inflammatory drug, acetic acid derivatives > DG00747  Tolmetin
  Drug classes > Anti-inflammatory > DG01504  Nonsteroidal anti-inflammatory drug (NSAID)
  Target-based classification of drugs > Enzymes > Oxidoreductases (EC1) > Prostaglandin synthase > PTGS1 (COX1)
  Target-based classification of drugs > Enzymes > Oxidoreductases (EC1) > Prostaglandin synthase > PTGS2 (COX2)

## Comment
  ATC code: M01AB03 M02AA21
  Chemical structure group: DG00747
  Product (DG00747): D00158<US>

## Cross-references
  CAS: 64490-92-2
  PubChem: 7847226
  LigandBox: D00158
  NIKKAJI: J2.206.255G
